Coenzyme A biosynthesis in Levilactobacillus brevis (strain ATCC 367 / BCRC 12310 / CIP 105137 / JCM 1170 / LMG 11437 / NCIMB 947 / NCTC 947) (Lactobacillus brevis)

Class: Cofactor biosynthesis

Sub-pathway: CoA from (R)-pantothenate
Step 1 of 5: Pantothenate kinase, gene coaA (LVIS_1761), UniProt Q03PP4, EC 2.7.1.33
  (R)-pantothenate + ATP = (R)-4'-phosphopantothenate + ADP + H(+) [RHEA:16373]
  Location: Cytoplasm
  Evidence for the pathway: by sequence model
Step 4 of 5: Phosphopantetheine adenylyltransferase, gene coaD (LVIS_1399), UniProt Q03QM5, EC 2.7.7.3
  (R)-4'-phosphopantetheine + ATP + H(+) = 3'-dephospho-CoA + diphosphate [RHEA:19801]
  Cofactors: Mg(2+)
  Location: Cytoplasm
  Function: Reversibly transfers an adenylyl group from ATP to 4'-phosphopantetheine, yielding dephospho-CoA (dPCoA) and pyrophosphate.
  Evidence for the pathway: by sequence model
